mRNA level
Organism: Homo sapiens
Source: UniProt tissue, tissue

Members (5):
- ASMT, DDX3Y, EIF2S3B, POU5F1B, VPS25